# Transferred to 2.4.2.2 and 2.4.2.3 and 2.4.2.4
EC 2.4.2.23
Class: Transferases > Glycosyltransferases > Pentosyltransferases

Comment:
Transferred entry: deoxyuridine phosphorylase. This activity has been shown to be catalysed by EC 2.4.2.2, pyrimidine-nucleoside phosphorylase, EC 2.4.2.3, uridine phosphorylase, and EC 2.4.2.4, thymidine phosphorylase.

History:
EC 2.4.2.23 created 1972, deleted 2013
